MNXR198113: Deoxyribokinase

Reaction: 2-deoxy-D-ribose (MNXM1371289) + ATP (MNXM3) = H(+) (MNXM1) + ADP (MNXM40333) + 2-deoxy-D-ribose 5-phosphate (MNXM732594)
Mass and charge balanced.
EC numbers: 2.7.1.15 (ribokinase); 2.7.1.229 (deoxyribokinase)

The same reaction in each source database:
- BiGG DRBK (Deoxyribokinase): 2-Deoxy-D-ribose 5-phosphate + ADP C10H12N5O10P2 + H+ = ATP C10H12N5O13P3 + Deoxyribose C5H10O4
- BiGG DRBK_1 (Deoxyribokinase): 2-Deoxy-D-ribose 5-phosphate + ADP C10H12N5O10P2 = ATP C10H12N5O13P3 + Deoxyribose C5H10O4
- BiGG DRBKg (Deoxyribokinase,glycosomal): ADP C10H12N5O10P2 + H+ + 2-Deoxy-D-ribose 5-phosphate = ATP C10H12N5O13P3 + Deoxyribose C5H10O4
- KEGG R02750 (ATP:2-deoxy-D-ribose 5-phosphotransferase): 2-Deoxy-D-ribose 5-phosphate + ADP <=> Deoxyribose + ATP
- Rhea 30871: 2-deoxy-D-ribose + ATP = 2-deoxy-D-ribose 5-phosphate + ADP + H(+)
- ModelSEED rxn01987 (R02750; Deoxyribokinase; Probable ribokinase): ADP + H+ + deoxyribose-5-phosphate = ATP + Thyminose
- ModelSEED rxn46094: ATP + Thyminose = ADP + H+ + DEOXY-RIBOSE-5P
